Possible Homo sapiens genes, matched automatically to the figure's text: ADCY7, ADCY9, ADCY3, PTGER4, ADCY10, ADCY2, ADCY6, ADCY8, ADCY1, ADCY4, ADCY5

Caption: Shared pathway of EP2/EP4 mediated Signaling. There is activation of adenylyl cyclase (AC) leading to a rise in the second messenger cAMP in the cytosol that activates Protein kinase A (PKA). PKA in turn activates a transcription factor CREB (cAMP response element-binding protein).
Paper: EP4 as a Therapeutic Target for Aggressive Human Breast Cancer. Mousumi Majumder, et al. Int J Mol Sci. 2018 Apr;19(4):1019. PMC5979567, Figure 4
Pathway figure: Shared pathway of EP2/EP4 mediated Signaling
